Reaction: S-adenosyl-L-methionine zwitterion (CHEBI:59789) + catechol (CHEBI:18135) => S-adenosyl-L-homocysteine zwitterion (CHEBI:57856) + guaiacol (CHEBI:28591) + hydron (CHEBI:15378)

Catalytic residues:
- Asp184 (Asp141 in PDB 1vid chain A, CATH 3.40.50.150): metal ligand
- Asp212 (Asp169 in PDB 1vid chain A, CATH 3.40.50.150): metal ligand
- Asn213 (Asn170 in PDB 1vid chain A, CATH 3.40.50.150): metal ligand
- Lys187 (Lys144 in PDB 1vid chain A, CATH 3.40.50.150): proton shuttle (general acid/base)
- Glu242 (Glu199 in PDB 1vid chain A, CATH 3.40.50.150): electrostatic stabiliser

Mechanism proposal 1 (rating 3 of 3): The kinetic mechanism of COMT is sequentially ordered: first, the Apo enzyme binds AdoMet, second, an Mg(II) ion binds to the enzyme--AdoMet complex, and finally, the ligand binds to the Holo enzyme. In the reaction, Lys144 abstracts a proton from the substrate. The negatively charged catechol then abstracts the methyl group from SAM, forming the final products.
Step 1. 
References: (PMID:12237326); (PMID:19111934); (PMID:27564542); (PMID:21904625); (PMID:16618795); (PMID:26797714); (PMID:8127373)

The enzyme is catechol O-methyltransferase (EC 2.1.1.6), M-CSA entry 915. Reference protein: Comt (P22734) of Rattus norvegicus (Rat).
This entry represents a the catechol O-methyltransferases (COMT) found in eukaryotes. COMT, along with several other enzymes, degrades catecholamines such as dopamine, epinephrine and norepinephrine. It introduces a methyl group, donated by S-adenosyl methionine (SAM) to the catecholamine.
